Organism: Saccharomyces cerevisiae S288C
EC: 1.1.1.21; 1.1.1.-

Reactions catalysed:
D-Xylose + NADP => D-Xylitol + NADPH + Hydrogen Ion

Function:
Aldose reductase with a broad substrate specificity. Reduces the cytotoxic compound methylglyoxal (MG) to acetol and (R)-lactaldehyde under stress conditions. MG is synthesized via a bypath of glycolysis from dihydroxyacetone phosphate and is believed to play a role in cell cycle regulation and stress adaptation (PubMed:11525399). In pentose-fermenting yeasts, aldose reductase catalyzes the reduction of xylose into xylitol. The purified enzyme catalyzes this reaction, but the inability of S.cerevisiae to grow on xylose as sole carbon source indicates that the physiological function is more likely methylglyoxal reduction (Probable) (PubMed:11722921).

Enzyme or complex: trifunctional aldehyde reductase/xylose reductase/glucose 1-dehydrogenase (NADP(+)) (trifunctional aldehyde reductase/xylose reductase/glucose 1-dehydrogenase (NADP(+), GRE3, UniProt P38715)